Possible Homo sapiens genes, matched automatically to the figure's text: IGF1R, IGF1, IGF2, PTEN, GRB2, CRK, PDK1, BAD, MTOR, GSK3B, EIF4E, ELK1

Caption: miRNA-28-3p promotes cell proliferation and migration through the IGF signaling pathway and participates in the regulation of diabetes.
Paper: Combining Bioinformatics Techniques to Study Diabetes Biomarkers and Related Molecular Mechanisms. Han Nie, et al. Front Genet. 2020;11:367. PMC7204005, F4
Pathway figure: miRNA-28-3p promotes cell proliferation and migration through the IGF signaling pathway and participates in the regulation of diabetes
